EC 1.5.5.2: proline dehydrogenase (BRENDA) (part 2 of 2)

Cabassa-Hourton, C.; Schertl, P.; Bordenave-Jacquemin, M.; Saadallah, K.; Guivarch, A.; Lebreton, S.; Planchais, S.; Klodmann, J.; Eubel, H.; Crilat, E.; Lefebvre-De Vos, D.; Ghelis, T.; Richard, L.; Abdelly, C.; Carol, P.; Braun, H.P.; Savoure, A. Proteomic and functional analysis of proline dehydrogenase 1 link proline catabolism to mitochondrial electron transport in Arabidopsis thaliana (2016), Biochem. J., 473, 2623-2634 .
Organisms: Arabidopsis thaliana
Protein: POX1 (P92983)
Function: physiological function (L-proline accumulates in many plant species in response to environmental stresses. Upon relief from stress, proline is rapidly oxidized in mitochondria by proline dehydrogenase (ProDH) and then by pyrroline-5-carboxylate dehydrogenase (P5CDH, EC 1.2.1.88). ProDH1 has a role in oxidizing excess proline and transferring electrons to the respiratory chain)
Expression: up-regulated (ProDH activity is high for genotypes in which ProDH, most likely ProDH1, is strongly induced by L-proline)
Localisation: mitochondrial membrane (isozyme ProDH1 forms part of a low-molecular-mass (70-140 kDa) complex in the mitochondrial membrane, proteomic analysis)
Variants: generation of an enzyme-deficient prodh1 mutant
Purification: partially by isolation of mitochondria
Names used: ProDH1; proline dehydrogenase 1

Huijbers, M.M.; van Berkel, W.J. High yields of active Thermus thermophilus proline dehydrogenase are obtained using maltose-binding protein as a solubility tag (2015), Biotechnol. J., 10, 395-403 .
Organisms: Thermus thermophilus, Thermus thermophilus HB27 / ATCC BAA-163 / DSM 7039
Protein: TT_C1214 (Q72IB8) [Thermus thermophilus, Thermus thermophilus HB27 / ATCC BAA-163 / DSM 7039]
Natural substrates and products: L-proline + a quinone -> (S)-1-pyrroline-5-carboxylate + a quinol [Thermus thermophilus, Thermus thermophilus HB27 / ATCC BAA-163 / DSM 7039]
Substrates and products: L-proline + 2,6-dichlorphenol-indophenol -> (S)-1-pyrroline-5-carboxylate + reduced 2,6-dichlorphenol-indophenol [Thermus thermophilus, Thermus thermophilus HB27 / ATCC BAA-163 / DSM 7039]; L-proline + a quinone -> (S)-1-pyrroline-5-carboxylate + a quinol (a FAD-dependent reaction) [Thermus thermophilus, Thermus thermophilus HB27 / ATCC BAA-163 / DSM 7039]
Cofactors: FAD (enzyme-bound, dependent on. Addition of excess FAD hardly improves the enzyme activity, confirming that the enzyme is fully saturated with FAD) [Thermus thermophilus]
Inhibitors (-): GuHCl (enzyme unfolding at 1 M, 0.5 M is not enough for proper unfolding. The fusion protein forms visible aggregates due to unfolding of MBP) [Thermus thermophilus]
Specific activity: 4 µmol/min/mg (purified recombinant MBP-tagged enzyme, pH 8.0, 25°C) [Thermus thermophilus]
Function: metabolism (proline dehydrogenase (ProDH) catalyzes the FAD-dependent oxidation of proline to DELTA1-pyrroline-5-carboxylate, the first step of proline catabolism in many organisms) [Thermus thermophilus]
Localisation: mitochondrial membrane (a membrane-associated protein) [Thermus thermophilus]
Subunits: recombinant wild-type detagged enzyme and recombinant wild-type MBP-tagged enzyme both form oligomers. Peptide mapping [Thermus thermophilus]
Molecular weight: the MBP tag inhibits the self-association of TtProDH, preventing to a large extent the formation of insoluble protein aggregates [Thermus thermophilus]; 78675 Da (recombinant MBP-tagged enzyme, sequence calculation) [Thermus thermophilus]; 78677 Da (recombinant MBP-tagged enzyme, mass spectrometry) [Thermus thermophilus]
pH optimum: 8 (assay at) [Thermus thermophilus]
Temperature optimum: 25 °C (assay at) [Thermus thermophilus]
Thermal stability: enzyme unfolding experiments using recombinant MBP-tagged enzyme in 20 mM Hepes, pH 8.0, at 60-95°C, the MBP-tagged enzyme unfolds at lower temperature around 56°C due to unfolding of the MBP tag [Thermus thermophilus]; 90 °C (with the native enzyme, rapid loss of activity only occurs at temperatures above 90°C) [Thermus thermophilus]
Cloning: gene TT_C1214, recombinant expression of functional and soluble MBP-tagged enzyme in Escherichia coli TOP10 cells. The MBP tag inhibits the self-association of TtProDH, preventing to a large extent the formation of insoluble protein aggregates [Thermus thermophilus]
Purification: recombinant MBP-tagged enzyme from Escherichia coli, gel filtration, and tag cleavage by trypsin, followed by ultrafiltration [Thermus thermophilus]
Application: synthesis (ProDH is of interest for practical applications because the proline imino acid can serve as a building block for a wide range of peptides and antibiotics) [Thermus thermophilus]
Names used: PRODH [Thermus thermophilus]; TtProDH [Thermus thermophilus]

Schertl, P.; Cabassa, C.; Saadallah, K.; Bordenave, M.; Savoure, A.; Braun, H.P. Biochemical characterization of proline dehydrogenase in Arabidopsis mitochondria (2014), FEBS J., 281, 2794-2804 .
Organisms: Arabidopsis thaliana
Natural substrates and products: L-proline + oxidized phenazine methosulfate -> (S)-1-pyrroline-5-carboxylate + reduced phenazine methosulfate
Substrates and products: L-proline + 2,6-dichlorphenol-indophenol -> (S)-1-pyrroline-5-carboxylate + reduced 2,6-dichlorphenol-indophenol
Cofactors: FAD; phenazine methosulfate
Inhibitors (-): D-lactate (a competitive inhibitor of ProDH in plants); L-lactate (a competitive inhibitor of ProDH in plants)
Function: metabolism (transcriptional induction of the enzyme causes changes in expression levels of other mitochondrial enzymes. Activities of the protein complexes of the respiratory chain were not significantly altered. But activity of glutamate dehydrogenase substantially increased, indicating upregulation of the entire proline catabolic pathway. Induction of D-lactate dehydrogenase activity allows rapid upregulation of ProDH activity during the short-term stress response in plants); physiological function (transcriptional induction of the enzyme causes changes in expression levels of other mitochondrial enzymes. Activity of glutamate dehydrogenase substantially increased, indicating upregulation of the entire proline catabolic pathway)
Expression: up-regulated (L-proline treatment induces ProDH in planta. Induction of D-lactate dehydrogenase activity allows rapid upregulation of ProDH activity during the short-term stress response in plants. Transcriptional induction of the enzyme causes changes in expression levels of other mitochondrial enzymes)
Localisation: mitochondrion (transcriptional induction of the enzyme causes changes in expression levels of other mitochondrial enzymes. Activity of glutamate dehydrogenase is substantially increased, and activity of D-lactate dehydrogenase is increased)
Subunits: x * 55000-57000, SDS-PAGE
Names used: PRODH

Omidinia, E.; Mahdizadehdehosta, R.; Mohammadi, H.S. Expression, purification and characterization of the proline dehydrogenase domain of PutA from Pseudomonas putida POS-F84 (2013), Indian J. Microbiol., 53, 297-302 .
Organisms: Pseudomonas putida, Pseudomonas putida POS-F84
Protein: I2D0K8 [Pseudomonas putida, Pseudomonas putida POS-F84]
Substrates and products: the enzyme is assayed with L-proline as substrate and 2-(p-iodophenyl)-3-(p-nitrophenyl)-5-phenyltetrazolium chloride (INT) as a terminal electron acceptor and phenazine methosulfate (PMS) as a mediator electron carrier [Pseudomonas putida, Pseudomonas putida POS-F84]
Cofactors: FAD (determination of key amino acids involved in FAD-binding site and catalysis reaction, involving residues Ser165, Lys195 and Ala252) [Pseudomonas putida]
Function: determination of key amino acids involved in FAD-binding site and catalysis reaction, involving residues Ser165, Lys195 and Ala252 [Pseudomonas putida]
Variants: the truncated form of Pseudomonas putida PutA shows proline dehydrogenase activity [Pseudomonas putida]
Subunits: x * 40000, recombinant His-tagged enzyme, SDS-PAGE [Pseudomonas putida]; Pseudomonas putida enzyme contains 51% alpha-helics, 7% beta-strand, and 41% coils, three-dimensional homology structure modeling, overview [Pseudomonas putida]
pH optimum: 8.5 (assay at) [Pseudomonas putida]
pH range: 7-9 (enzyme ProDH shows a good activity in the range of pH 7.0-9.0, and optimum pH at pH 8.5) [Pseudomonas putida]
Temperature optimum: 30 °C [Pseudomonas putida]
Temperature range: 25-70 °C (recombinant ProDH, highest activity at 30°C, loss of activity above 30°C, near inactivation at 70°C) [Pseudomonas putida]
Cloning: gene ProDH, sequence comparisons, recombinant expression of His-tagged enzyme in Escherichia coli strain BL21(DE3)plysS [Pseudomonas putida]
Purification: recombinant His-tagged enzyme from Escherichia coli strain BL21(DE3)pLysS by nickel affinity chromatography [Pseudomonas putida]
Names used: L-proline:FAD oxidoreductase [Pseudomonas putida]; PRODH [Pseudomonas putida]; PutA [Pseudomonas putida]

Paes, L.S.; Suarez Mantilla, B.; Zimbres, F.M.; Pral, E.M.; Diogo de Melo, P.; Tahara, E.B.; Kowaltowski, A.J.; Elias, M.C.; Silber, A.M. Proline dehydrogenase regulates redox state and respiratory metabolism in Trypanosoma cruzi (2013), PLoS ONE, 8, e69419 .
Organisms: Trypanosoma cruzi, Trypanosoma cruzi CL Brener
Protein: Tc00.1047053506411.30 (Q4CVA1) [Trypanosoma cruzi, Trypanosoma cruzi CL Brener]
Natural substrates and products: L-proline + a quinone => (S)-1-pyrroline-5-carboxylate + a quinol (the reverse reaction is catalyzed by pyrroline-5-carboxylate reductase, EC 1.5.1.2) [Trypanosoma cruzi, Trypanosoma cruzi CL Brener]
Substrates and products: L-proline + 2,6-dichlorphenol-indophenol -> (S)-1-pyrroline-5-carboxylate + reduced 2,6-dichlorphenol-indophenol [Trypanosoma cruzi, Trypanosoma cruzi CL Brener]; L-proline + cytochrome c => (S)-1-pyrroline-5-carboxylate + reduced cytochrome c (the reverse reaction is catalyzed by pyrroline-5-carboxylate reductase, EC 1.5.1.2) [Trypanosoma cruzi, Trypanosoma cruzi CL Brener]; L-proline + NAD+ -> (S)-1-pyrroline-5-carboxylate + NADH (NADP+ is a poor electron acceptor) [Trypanosoma cruzi, Trypanosoma cruzi CL Brener]; poor activity with D-proline, hydroxyproline, L-pipecolic acid, nicotinic acid, and thiazolidine-4-carboxylic acid [Trypanosoma cruzi, Trypanosoma cruzi CL Brener]
Cofactors: cytochrome c [Trypanosoma cruzi]; FAD (TcPRODH is a FAD-dependent protein, key residues involved in cofactor (FAD) binding are Arg431 and Glu559) [Trypanosoma cruzi]
KM: 0.01658 mM for L-proline (recombinant enzyme, pH 7.5, 37°C, with 2,6-dichlorphenol-indophenol) [Trypanosoma cruzi]
Function: key residues involved in substrate binding are Asp370, Tyr 540, Arg555, Arg556, and Leu513 [Trypanosoma cruzi]; physiological function (in trypanosomatids, L-proline is involved in a number of key processes, including energy metabolism, resistance to oxidative and nutritional stress and osmoregulation. In addition, this amino acid supports critical parasite life cycle processes by acting as an energy source, thus enabling host-cell invasion by the parasite and subsequent parasite differentiation. Proline dehydrogenase regulates redox state and respiratory metabolism in Trypanosoma cruzi, free proline accumulation constitutes a defense against oxidative imbalance) [Trypanosoma cruzi]
Expression: up-regulated (TcPRODH mRNA and protein expression are strongly upregulated in the intracellular epimastigote, a stage which requires an external supply of proline) [Trypanosoma cruzi]
Localisation: mitochondrial inner membrane (TcPRODH is associated with the mitochondrial inner membrane, identification of a predicted N-terminal mitochondrial targeting signal, followed by a putative transmembrane alpha helix spanning domain) [Trypanosoma cruzi]
Source tissue: epimastigote (TcPRODH mRNA and protein expression are strongly upregulated in the intracellular epimastigote, a stage which requires an external supply of proline) [Trypanosoma cruzi]
Subunits: dimer [Trypanosoma cruzi]
pH optimum: 7.5 (recombinant enzyme) [Trypanosoma cruzi]
Temperature optimum: 37 °C (recombinant enzyme) [Trypanosoma cruzi]
Cloning: gene Tc00.1047053506411.30, sequence comparisons, recombinant expression of the active His6-tagged enzyme in Escherichia coli strain BL21-CodonPlus (DE3) cells, reverse transcription PCR (RT-PCR) and quantitative real-time PCR (qRT-PCR) expression analysis, functional complementation of ProDH-deficient, PUT1 mutant Saccharomyces cerevisiae strain YLR142W. TcPRODH gene expression in the mutant diminishes free intracellular proline levels and an enhances sensitivity to oxidative stress [Trypanosoma cruzi]
Purification: recombinant active His6-tagged enzyme from Escherichia coli strain BL21-CodonPlus (DE3) by nickel affinity chromatography [Trypanosoma cruzi]
Names used: FAD-dependent L-proline oxidoreductase [Trypanosoma cruzi]; PRODH [Trypanosoma cruzi]; Tc00.1047053506411.30 [Trypanosoma cruzi]; TcPRODH [Trypanosoma cruzi]

Huijbers, M.M.; Martinez-Julvez, M.; Westphal, A.H.; Delgado-Arciniega, E.; Medina, M.; van Berkel, W.J. Proline dehydrogenase from Thermus thermophilus does not discriminate between FAD and FMN as cofactor (2017), Sci. Rep., 7, 43880 .
Organisms: Thermus thermophilus, Thermus thermophilus HB27 / ATCC BAA-163 / DSM 7039
Protein: TT_C1214 (Q72IB8) [Thermus thermophilus, Thermus thermophilus HB27 / ATCC BAA-163 / DSM 7039]
Natural substrates and products: L-proline + a quinone => (S)-1-pyrroline-5-carboxylate + a quinol (the reverse reaction is catalyzed by pyrroline-5-carboxylate reductase, EC 1.5.1.2) [Thermus thermophilus, Thermus thermophilus HB27 / ATCC BAA-163 / DSM 7039]
Substrates and products: L-proline + 2,6-dichlorphenol-indophenol -> (S)-1-pyrroline-5-carboxylate + reduced 2,6-dichlorphenol-indophenol [Thermus thermophilus, Thermus thermophilus HB27 / ATCC BAA-163 / DSM 7039]
Cofactors: FAD (proline dehydrogenase from Thermus thermophilus does not discriminate between FAD and FMN as cofactor, redox active prosthetic group) [Thermus thermophilus]; FMN (proline dehydrogenase from Thermus thermophilus does not discriminate between FAD and FMN as cofactor, redox active prosthetic group) [Thermus thermophilus]; the recombinant holo form of MBP-tagged TtProDH, as produced in Escherichia coli TOP10 cells, contains about three times more FMN than FAD. The crystal structure of TtProDH variant DELTAABC, which lacks helices alphaA, alphaB and alphaC, shows no electron density for an AMP moiety of the cofactor. ProDH adopts a distorted (betalpha)8 TIM-barrel fold and is the only known TIM-barrel enzyme that contains an FAD cofactor. One cofactor molecule per enzyme subunit [Thermus thermophilus]
KM: 36.6 mM for L-proline (recombinant apo-enzyme reconstituted with FAD, pH 7.4, 25°C, with 2,6-dichlorphenol-indophenol) [Thermus thermophilus]; 50.1 mM for L-proline (recombinant apo-enzyme reconstituted with FMN, pH 7.4, 25°C, with 2,6-dichlorphenol-indophenol) [Thermus thermophilus]; 76.6 mM for L-proline (recombinant holo-enzyme, pH 7.4, 25°C, with 2,6-dichlorphenol-indophenol) [Thermus thermophilus]
kcat: 7.2 s-1 for L-proline (recombinant apo-enzyme reconstituted with FAD, pH 7.4, 25°C, with 2,6-dichlorphenol-indophenol) [Thermus thermophilus]; 7.9 s-1 for L-proline (recombinant apo-enzyme reconstituted with FMN, pH 7.4, 25°C, with 2,6-dichlorphenol-indophenol) [Thermus thermophilus]; 9.8 s-1 for L-proline (recombinant holo-enzyme, pH 7.4, 25°C, with 2,6-dichlorphenol-indophenol) [Thermus thermophilus]
kcat/KM: 146 mM-1 s-1 for L-proline (recombinant holo-enzyme, pH 7.4, 25°C, with 2,6-dichlorphenol-indophenol) [Thermus thermophilus]; 158 mM-1 s-1 for L-proline (recombinant apo-enzyme reconstituted with FMN, pH 7.4, 25°C, with 2,6-dichlorphenol-indophenol) [Thermus thermophilus]; 198 mM-1 s-1 for L-proline (recombinant apo-enzyme reconstituted with FAD, pH 7.4, 25°C, with 2,6-dichlorphenol-indophenol) [Thermus thermophilus]
Specific activity: 0.84 µmol/min/mg (purified recombinant apo-enzyme, pH 7.4, 25°C, with 2,6-dichlorphenol-indophenol) [Thermus thermophilus]; 4.74 µmol/min/mg (purified recombinant holo-enzyme, pH 7.4, 25°C, with 2,6-dichlorphenol-indophenol) [Thermus thermophilus]; 4.83 µmol/min/mg (purified recombinant apo-enzyme reconstituted with FAD, pH 7.4, 25°C, with 2,6-dichlorphenol-indophenol) [Thermus thermophilus]; 4.95 µmol/min/mg (purified recombinant apo-enzyme reconstituted with FMN, pH 7.4, 25°C, with 2,6-dichlorphenol-indophenol) [Thermus thermophilus]
Variants: F10E/L12E (construction of a variant with a more polar N-terminus, mutant F10E/L12E, because Thermus thermophilus ProDH (TtProDH), produced through fusion with maltose-binding protein (MBP) appears to be prone to aggregation. Preparation of TtProDH mutant variant DELTAABC, which lacks helices alphaA, alphaB and alphaC, the mutant shows no electron density for an AMP moiety of the cofactor) [Thermus thermophilus]
Subunits: dimer (2 * 74401, recombinant MBP-tagged enzyme, sequence calculation, 2 * 71899, recombinant enzyme mutant DELTAABC, sequence calculation) [Thermus thermophilus]
pH optimum: 7.4 (assay at) [Thermus thermophilus]
Temperature optimum: 25 °C (assay at) [Thermus thermophilus]
Crystal structure: purified TtProDH mutant variant DELTAABC lacking helices alphaA, alphaB and alphaC, X-ray diffraction structure determination and analysis at 2.2 A resolution [Thermus thermophilus]
Cloning: recombinant expression of the holo form of MBP-tagged TtProDH in Escherichia coli TOP10 cells, the recombinant enzyme contains about three times more FMN than FAD. The apoenzyme is produced by riboflavin auxotrophic Escherichia coli strain BSV11 and can be successfully reconstituted with FAD or FMN. The recombinant apo-enzyme reconstituted with FAD or FMN shows equal specific activities as holo-enzyme [Thermus thermophilus]
Names used: TtProDH [Thermus thermophilus]

Campbell, A.C.; Becker, D.F.; Gates, K.S.; Tanner, J.J. Covalent modification of the flavin in proline dehydrogenase by thiazolidine-2-carboxylate (2020), ACS Chem. Biol., 15, 936-944 .
Organisms: Sinorhizobium meliloti, Sinorhizobium meliloti SM11
Protein: putA (F7X6I3) (bifunctional proline dehydrogenase/1-pyrroline-5-carboxylate dehydrogenase, cf. EC 1.2.1.88) [Sinorhizobium meliloti, Sinorhizobium meliloti SM11]
Inhibitors (-): thiazolidine-2-carboxylate (a mechanism-based inactivator of PRODH. PRODH catalyzes the oxidation of thiazolidine-2-carboxylate at the C atom adjacent to the S atom of the thiazolidine ring (C5). Then, the N5 atom of the reduced FAD attacks the C5 of the oxidized T2C species, resulting in a covalent adduct) [Sinorhizobium meliloti]
Crystal structure: inhibitor thiazolidine-2-carboxylate covalently binds to the N5 of the FAD in the PRODH domain. The modified FAD exhibits a large butterfly bend angle [Sinorhizobium meliloti]
Names used: PRODH [Sinorhizobium meliloti]; PutA [Sinorhizobium meliloti]